Regulator: SMOC1 (SPARC related modular calcium binding 1)
Species: Homo sapiens
Database: CollecTRI2
Regulator class: other regulator or complex
Content: signed links from curated resources and from text mining of abstracts (ExTRI2); counts in brackets are statements of an increase or a decrease

Activated targets (5):
- COL1A2 (collagen type I alpha 2 chain): SIGNOR (2 up, 0 down); PMID 20359165
- COL1A1 (collagen type I alpha 1 chain): SIGNOR (2 up, 0 down); PMID 20359165
- SPP1 (secreted phosphoprotein 1): SIGNOR (2 up, 0 down); PMID 20359165
- SPARC (secreted protein acidic and cysteine rich): SIGNOR (2 up, 0 down); PMID 20359165
- BGLAP (bone gamma-carboxyglutamate protein): SIGNOR (2 up, 0 down); PMID 20359165
